Organism: Homo sapiens

Complexes listed under this subunit:
[this subunit] x8 [PDB; PDB:8s50, PDB:7zl1]

Subunit: PTX3